Role of SUMOylation in the regulation of Tax oncoprotein of the human T-cell lymphotropic virus type I (HTLV1) virus
The SUMO Pathway in Hematomalignancies and Their Response to Therapies. Mathias Boulanger, et al. Int J Mol Sci. 2019 Aug;20(16):3895. PMC6721055, F5

Role of SUMOylation in the regulation of Tax oncoprotein of the human T-cell lymphotropic virus type I (HTLV1) virus. Upon As2O3 and INFα treatment, Tax is recruited to PML NBs. It is then poly-SUMOylated, recognized by RNF4, poly-ubiquitylated, and degraded by the proteasome. Another involvement of SUMOylation in the regulation of Tax was shown upon DNA damage, where its RNF4-dependant ubiquitylation triggers its cytosolic translocation. This leads to the activation of the NFκB pathway, probably thanks to its ability to bind to and activate NEMO and the IKK complex.
